Larocque2014 - Clostridium metabolic network reconstruction (BioModels MODEL1407050000): Cysteine and methionine metabolism
Organism: Clostridioides difficile 630
28 reactions.

- acetyl-CoA + L-homoserine → CoA + O-acetyl-L-homoserine in the cytosol. acetyl-CoA:L-homoserine O-acetyltransferase (EC 2.3.1.31), no gene assigned.
- methanethiol + O-acetyl-L-homoserine → acetate + L-methionine in the cytosol. O-acetyl-L-homoserine:methanethiol 3-amino-3-carboxypropyltransferase (EC 2.5.1.49), no gene assigned.
- H2O + ATP + L-methionine → phosphate + diphosphate + S-adenosyl-L-methionine in the cytosol. methionine adenosyltransferase (EC 2.5.1.6), no gene assigned.
- H+ + S-adenosyl-L-methionine → CO2 + S-adenosyl-L-methioninamine in the cytosol. S-adenosyl-L-methionine carboxy-lyase (EC 4.1.1.50), no gene assigned.
- S-adenosyl-L-methioninamine + spermidine ⇌ spermine + H+ + S-methyl-5'-thioadenosine in the cytosol. S-adenosylmethioninamine:spermidine 3-aminopropyltransferase (EC 2.5.1.16), no gene assigned.
- H2O + S-methyl-5'-thioadenosine → adenine + S-methyl-5-thio-D-ribose in the cytosol. methylthioadenosine methylthioribohydrolase (EC 3.2.2.16), no gene assigned.
- ATP + S-methyl-5-thio-D-ribose → ADP + S-methyl-5-thio-alpha-D-ribose 1-phosphate in the cytosol. ATP:S-methyl-5-thio-D-ribose 1-phosphotransferase (EC 2.7.1.100), no gene assigned.
- S-methyl-5-thio-alpha-D-ribose 1-phosphate → 5-methylthioribulose-1-phosphate in the cytosol. S-methyl-5-thio-alpha-D-ribose 1-phosphate ketol-isomerase (EC 5.3.1.23), no gene assigned.
- 5-methylthioribulose-1-phosphate → 1-methylthio-xylulose 5-phosphate in the cytosol. 2,3-diketo-5-methylthiopentenyl-1-phosphate enolase (EC 5.3.2.-), no gene assigned.
- 5-methylthioribulose-1-phosphate → H2O + 5-(methylthio)-2,3-dioxopentyl phosphate in the cytosol. 5-methylthioribulose-1-phosphate hydro-lyase (EC 4.2.1.109), no gene assigned.
- H2O + 5-(methylthio)-2,3-dioxopentyl phosphate ⇌ phosphate + 1,2-dihydroxy-5-(methylthio)pent-1-en-3-one in the cytosol. 5-(methylthio)-2,3-dioxopentyl-phosphate phosphohydrolase (isomerizing) (EC 3.1.3.77), no gene assigned.
- 5-(methylthio)-2,3-dioxopentyl phosphate → 2-hydroxy-3-keto-5-methylthio-1-phosphopentene in the cytosol. 5-(methylthio)-2,3-dioxopentyl phosphate keto-enol-isomerase, no gene assigned.
- H2O + 2-hydroxy-3-keto-5-methylthio-1-phosphopentene → phosphate + 1,2-dihydroxy-5-(methylthio)pent-1-en-3-one in the cytosol. 2-hydroxy-3-keto-5-methylthio-1-phosphopentene phosphohydrolase (EC 3.1.3.87), no gene assigned.
- spermine + acetyl-CoA ⇌ N-acetylspermine + CoA in the cytosol. spermine N1-acetyltransferase (EC 2.3.1.57), no gene assigned.
- S-adenosyl-L-methioninamine + putrescine → H+ + S-methyl-5'-thioadenosine + spermidine in the cytosol. S-adenosylmethioninamine:putrescine 3-aminopropyltransferase (EC 2.5.1.16), no gene assigned.
- acetyl-CoA + spermidine ⇌ CoA + N-acetylspermidine in the cytosol. spermidine N1-acetyltransferase (EC 2.3.1.57), no gene assigned.
- S-adenosyl-L-methionine + L-homocysteine ⇌ S-adenosyl-L-homocysteine + L-methionine in the cytosol. L-homocysteine Methyltransferases (EC 2.1.1.10), no gene assigned.
- H2O + S-adenosyl-L-homocysteine → adenosine + L-homocysteine in the cytosol. adenosylhomocysteinase (EC 3.2.2.9), no gene assigned.
- L-homocysteine + 5-methyl-tetrahydrofolate → tetrahydrofolate + L-methionine in the cytosol. methionine synthase (EC 2.1.1.13), no gene assigned.
- H2O + L-methionine ⇌ ammonia + methanethiol + 2-oxobutanoate in the cytosol. L-methionine methanothiol-lyase (EC 4.4.1.11), no gene assigned.
- L-methionine ⇌ D-methionine in the cytosol. methionine racemase (EC 5.1.1.2), no gene assigned.
- S-(5-deoxy-D-ribos-5-yl)-L-homocysteine ⇌ L-homocysteine + (4S)-4,5-dihydroxypentan-2,3-dione in the cytosol. S-(5-deoxy-D-ribos-5-yl)-L-homocysteine homocysteine-lyase [(4S)-4,5-dihydroxypentan-2,3-dione-forming]indole-3-acetate (EC 4.4.1.21), no gene assigned.
- H2O + S-adenosyl-L-homocysteine → adenine + S-(5-deoxy-D-ribos-5-yl)-L-homocysteine in the cytosol. S-adenosyl-L-homocysteine homocysteinylribohydrolase (EC 3.2.2.9), no gene assigned.
- H2O + L-cysteine → pyruvate + ammonia + hydrogen sulfide in the cytosol. cystathionine gamma-lyase (EC 4.4.1.1), no gene assigned.
- H+ + unsulfurated + L-cysteine → sulfurated + L-alanine in the cytosol. L-cystyeine sulfurtransferase (EC 2.8.1.7), no gene assigned.
- succinyl-CoA + L-homoserine → CoA + O-succinyl-L-homoserine in the cytosol. homoserine O-succinyltransferase (EC 2.3.1.46), no gene assigned.
- L-cysteine + O-succinyl-L-homoserine → succinate + L-cystathionine in the cytosol. cystathionine gamma-synthase (EC 2.5.1.48), no gene assigned.
- H2O + L-cystathionine → pyruvate + ammonia + L-homocysteine in the cytosol. cystathionine beta-lyase (EC 4.4.1.8), no gene assigned.